Organism: Homo sapiens
Source: CellChatDB v2

Ligand -> receptor pairs (+ joins subunits):
IL17A -> IL17RA+IL17RC (secreted signaling; KEGG: hsa04060)
IL17F -> IL17RA+IL17RC (secreted signaling; KEGG: hsa04060)
IL17A+IL17F -> IL17RA+IL17RC (secreted signaling; PMID 24813051)
IL17B -> IL17RB (secreted signaling; KEGG: hsa04060)
IL17C -> IL17RA+IL17RE (secreted signaling; KEGG: hsa04060)
IL25 -> IL17RA+IL17RB (secreted signaling; KEGG: hsa04060)

Ligand-side genes: IL17A (Interleukin-17A); IL17B (Interleukin-17B); IL17C (Interleukin-17C); IL17F (Interleukin-17F); IL25 (Interleukin-25)
Receptor genes: IL17RA (Interleukin-17 receptor A); IL17RB (Interleukin-17 receptor B); IL17RC (Interleukin-17 receptor C); IL17RE (Interleukin-17 receptor E)

Signalling family: IL17 signalling